UDP-N-acetylgalactosamine diphosphorylase
Rhea reaction RHEA:34363

Enzyme classification: EC 2.7.7.83, UDP-N-acetylgalactosamine diphosphorylase
Equation: N-acetyl-alpha-D-galactosamine 1-phosphate + UTP + H(+) = UDP-N-acetyl-alpha-D-galactosamine + diphosphate
Left side:
- N-acetyl-alpha-D-galactosamine 1-phosphate [N-acetyl-α-D-galactosamine 1-phosphate(2−)]: CHEBI:61970; formula C8H14NO9P, charge -2; SMILES CC(=O)N[C@H]1[C@@H](OP(=O)([O-])[O-])O[C@H](CO)[C@H](O)[C@@H]1O
- UTP [UTP(4−)]: CHEBI:46398; formula C9H11N2O15P3, charge -4; SMILES O=c1ccn([C@@H]2O[C@H](COP(=O)([O-])OP(=O)([O-])OP(=O)([O-])[O-])[C@@H](O)[C@H]2O)c(=O)[nH]1
- H(+) [hydron]: CHEBI:15378; formula H, charge 1; SMILES [H+]
Right side:
- UDP-N-acetyl-alpha-D-galactosamine [UDP-N-acetyl-α-D-galactosamine(2−)]: CHEBI:67138; formula C17H25N3O17P2, charge -2; SMILES CC(=O)N[C@H]1[C@@H](OP(=O)([O-])OP(=O)([O-])OC[C@H]2O[C@@H](n3ccc(=O)[nH]c3=O)[C@H](O)[C@@H]2O)O[C@H](CO)[C@H](O)[C@@H]1O
- diphosphate [diphosphate(3−)]: CHEBI:33019; formula HO7P2, charge -3; SMILES O=P([O-])([O-])OP(=O)([O-])O
Reaction SMILES (left to right): CC(=O)N[C@H]1[C@@H](OP(=O)([O-])[O-])O[C@H](CO)[C@H](O)[C@@H]1O.O=C1C=CN([C@@H]2O[C@H](COP(=O)([O-])OP(=O)([O-])OP(=O)([O-])[O-])[C@@H](O)[C@H]2O)C(=O)N1.[H+]>>CC(=O)N[C@H]1[C@@H](OP(=O)([O-])OP(=O)([O-])OC[C@H]2O[C@@H](N3C=CC(=O)NC3=O)[C@H](O)[C@@H]2O)O[C@H](CO)[C@H](O)[C@@H]1O.O=P([O-])([O-])OP(=O)([O-])O
Status: approved, chemically balanced.
Gene Ontology function: GO:0052630 UDP-N-acetylgalactosamine diphosphorylase activity
Cross-references: KEGG R10183; MetaCyc RXN-13760
Specific form of: a monosaccharide 1-phosphate + UTP + H(+) = a UDP-monosaccharide + diphosphate (RHEA:13205)

Enzymes curated in Swiss-Prot (5 proteins, 4 organisms):
- Arabidopsis thaliana (Mouse-ear cress): GLCNAC1PUT2, UDP-N-acetylglucosamine diphosphorylase 2 (O64765; experimental; PMID:20557289); GLCNAC1PUT1, UDP-N-acetylglucosamine diphosphorylase 1 (Q940S3; experimental; PMID:20557289)
- Homo sapiens (Human): UAP1, UDP-N-acetylhexosamine pyrophosphorylase (Q16222; physiological direction left-to-right; experimental; PMID:9765219)
- Sulfurisphaera tokodaii (strain DSM 16993 / JCM 10545 / NBRC 100140 / 7) (Sulfolobus tokodaii): STK_04520, Bifunctional sugar-1-phosphate nucleotidylyltransferase/acetyltransferase (Q975F9; experimental; PMID:20400541)
- Mus musculus (Mouse): Uap1, UDP-N-acetylhexosamine pyrophosphorylase (Q91YN5; physiological direction left-to-right; by similarity)

Literature: PMID:20557289, PMID:9765219, PMID:8555230, PMID:11707391
